chrnb1 (ZFIN:ZDB-GENE-070821-4)
GO-CAM causal activity model. Organism: Danio rerio.

Annotated activities:
- chrnb1 acts causally upstream of or within synaptic transmission, cholinergic [PMID 21844221]
Other statements:
- chrnb1 (contributes to acetylcholine receptor activity) [PMID 22580045]
- chrnb1 (part of acetylcholine-gated channel complex) [PMID 22580045]